Reaction: 1-18:2(9Z,12Z)-2-lysophosphatidylcholine + H2O = (9Z,12Z)-octadecadienoate + sn-glycerol 3-phosphocholine
Not balanced or not checked.

The same reaction in each source database:
- BiGG: Sn-Glycero-3-phosphocholine + H+ + Linoleic acid (all cis C18:2) n-6 = H2O H2O + 1-18:2(9Z,12Z)-2-lysophosphatidylcholine

Names: Lysophosphatidylcholine hydrolase (18:2(9Z,12Z))

Source identifiers: BiGG LPCH1829Z12Z_sn1_c
MetaNetX MNXR159346
